# SON
Organism: Homo sapiens
Identifier: P18583
Protein name: Protein SON

Regulation collected from pathway and interaction resources:
- RBM15 (RNA-binding protein 15) activates SON [SIGNOR; PMID 19786495]
- Signalling regulators without a cited paper, each acts on SON: ATR [iPTMnet]
- HIF1A (Hypoxia-inducible factor 1-alpha) regulates transcription of SON [HTRIdb; PMID 19828020]
- Binding partners, no direction known: PRPF40A [HPRD, SPIKE; PMID 15231748, 16713569]; SNIP1 [HPRD, SPIKE; PMID 15231748]; TRIP6 [HPRD, SPIKE; PMID 11782456, 16713569]; YWHAB [DOMINO, HPRD, SPIKE; PMID 15324660]; YWHAG [DOMINO, HINT, HPRD, SPIKE; PMID 15324660, 17353931, 17145710]

Intercellular roles and location: intracellular, transmembrane, transmembrane predicted